Relations of Homo sapiens RNF217 in Comparative Toxicogenomics Database, through Pathway Commons
Pathway Commons computed the links between genes from records about chemicals. Many just mean that two genes share a chemical or a treatment in the cited papers.

RNF217 has its expression controlled by NOG [PMID 27188386].
RNF217 is affected by (-)-epigallocatechin 3-gallate [PMID 22079256]; 2,3,7,8-tetrachlorodibenzodioxine [PMID 29704546]; CH-223191 [PMID 29704546]; aristolochic acid A [PMID 33212167]; belinostat [PMID 26272509, 27188386]; benzo[a]pyrene [PMID 27901495]; bisphenol A [PMID 27685785, 31601247]; chromium(6+) [PMID 30690063]; cisplatin [PMID 27392435]; crocidolite asbestos [PMID 29523930]; cyclosporin A [PMID 25562108]; dorsomorphin [PMID 27188386]; fulvestrant [PMID 31601247]; mercury dibromide [PMID 26272509, 27188386]; methylmercury chloride [PMID 28001369]; panobinostat [PMID 26272509, 27188386]; phenylmercury acetate [PMID 26272509, 27188386]; potassium chromate [PMID 22079256, 22714537]; sodium arsenite [PMID 34032870, 37682722]; sunitinib [PMID 31533062]; trichostatin A [PMID 24935251, 26272509]; valproic acid [PMID 23179753, 24383497, 24935251, 25979313].